Candidate Homo sapiens genes, from OCR of the figure and alias matching: IRF3, EIF2A, IFNR, SYK, IRF9, TRAF6, TRAF3, CD4, IFNG, APC

Caption: Manipulation of the host immune response by the monkeypox virus. MPXV can escape from the protein kinase R pathway through reduction of mRNA synthesis and ablation of type-I interferon mediating protein kinase R phosphorylation. MPXV can also reduce the production of inflammatory mediators by interfering with phosphorylation of the MAPK/ERK1/2 pathways. It suppresses cell apoptosis by increasing phosphorylation of the ATK pathway. MPXV can prevent natural killer cells from killing virus-infected cells and secreting inflammatory cytokines. MPXV can also interfere with the adaptive immune response by hindering T cell receptor trans-signaling.
Paper: Emergence and dissemination of monkeypox, an intimidating global public health problem. Hasan Ejaz, et al. J Infect Public Health. 2022 Sep 24 ;15(10):1156-1165. PMC9534090, F4
Pathway figure: Emergence and dissemination of monkeypox, an intimidating global public health problem
